A molecular map in Homo sapiens.

Interactions:
- RPA2 [Nucleus] => RPA2 {phosphorylated} [Nucleus] (catalysed by ATM {phosphorylated at S1981, phosphorylated at S367, phosphorylated at S1893, active} [Nucleus], ATR {phosphorylated, active} [Nucleus], DNA-PK [Nucleus]; PMID 16731533)
- RPA1 [Nucleus] + RPA2 {phosphorylated} [Nucleus] + RPA3 [Nucleus] => RPA2 {phosphorylated}:RPA1:RPA3 [Nucleus] (association)
- No DNA replicarion [Nucleus] => DNA replicarion [Nucleus] (catalysed by CDT1:POLA {active}:PRIM {active}:RPA2:RPA3:RPA1:ORC4:ORC5:ORC6:MCM5:MCM3:MCM6:MCM4:MCM7:MCM2:ORC3:ORC2:ORC1:CDC6 [Nucleus], GINS4:GINS2:GINS3:GINS1 [Nucleus], TIM1:TIPIN [Nucleus]; inhibited by BRCA1/SMC1 (BRCA1:SMC1 {phosphorylated at S957}) [Nucleus], BRCA1:SMC3 {phosphorylated at S1083} [Nucleus], ATR/ATRIP/CHEK1/PCNA/TIM1 (CHEK1 {phosphorylated, active}:ATR {phosphorylated, active}:TIM1:ATRIP:PCNA {ubiquitinated at K164}:CLSPN {phosphorylated}) [Nucleus]; requires Repaired_DNA gene [Nucleus]; For role of TIM1*/TIPIN in S-phase checkpoint, stalled replication forks stabilisation and DNA repair during S-phase: Stalled replication forks induce PCNA mono-ubiquitylation and formation of the complex that activated TLS and arrests S-phase:; PMID 17102137, 17116885, 17296725, 19793801, 17582221, 19158510, 18451105)
- S phase [Nucleus] => G2 phase [Nucleus] (several steps; inhibited by FANCD2 {phosphorylated at S222} [Nucleus], ATM {phosphorylated at S1981, phosphorylated at S367, phosphorylated at S1893, active} [Nucleus], ATR/FAAP24*/FANCM/HCLK2 (HCLK2:FAAP24:FANCM:ATR {phosphorylated, active}) [Nucleus], ATR/FANCD2/MRE11*/NBS*/RAD50A (ATR {phosphorylated, active}:FANCD2 {ubiquitinated at K561, phosphorylated}:RAD50:MRE11 {active}:NBS1 {phosphorylated at S343}) [Nucleus], ATM/SNM1B (SNM1B:ATM {phosphorylated at S1981, phosphorylated at S367, phosphorylated at S1893, active}) [Nucleus], HR:DNA:st2 gene [Nucleus], HUS1/RAD1/RAD9*/RAD17/RFC (RFC:RAD17:RAD1:HUS1:RAD9) [Nucleus], PPP5C [Nucleus], ATM/H2AX*/MDC1/MRE11*/NBS*/RAD50 (MRE11:H2AFX {phosphorylated at S139, ubiquitinated}:ATM {phosphorylated at S1981, phosphorylated at S367, phosphorylated at S1893, active}:RAD50:MDC1 {phosphorylated}:NBS1 {phosphorylated at S343}) [Nucleus], ATRIP:RPA3:RPA2:RPA1:CHEK1 {phosphorylated, active}:ATR {phosphorylated, active}:TIM1:TIPIN:CLSPN {phosphorylated} [Nucleus], ATR/ATRIP/CHEK1/CLSPN/HCLK2 (ATRIP:ATR {phosphorylated, active}:HCLK2:CHEK1 {phosphorylated, active}:CLSPN {phosphorylated}) [Nucleus], ATR/ATRIP/CHEK1/PCNA/TIM1 (CHEK1 {phosphorylated, active}:ATR {phosphorylated, active}:TIM1:ATRIP:PCNA {ubiquitinated at K164}:CLSPN {phosphorylated}) [Nucleus]; catalysed by PCNA:CTIP [Nucleus], CDC2*/CycA (CyclinA1:CDK1 {phosphorylated at Y14/15, phosphorylated at T161}) {active} [Nucleus], DNA replicarion [Nucleus], CDK2/CycA (CDK2 {phosphorylated at T160}:CyclinA1) {active} [Nucleus]; requires Repaired_DNA gene [Nucleus]; For inhibition of S-checkpoint by ATM: For inhibition of S-checkpoint by HCLK2/FAAP24/ATR/FANKM complex: For interaction between SNM1B and ATM to mediate S-phase checkpoint in response to ICL (intra-chromatide lesion): Resected DNA is a triger for activating the S-phase checkpoint and moving from G1 to S to G2: For inhibition of S to G2 propagation and activation of S-phase checkpoint by complex PCNA:CtIP: ATR kinase activation mediated by MutSalpha and MutLalpha in response to cytotoxic O6-methylguanine adducts. O6-methylguanine adducts recognized by MutSalpha, MutLalpha and BER pathways performs the repair. ATR/ATRIP S phase arrest is activated: For role of TIM1*/TIPIN in S-phase checkpoint, stalled replication forks stabilisation and DNA repair during S-phase: For inhibition of S-phase by ATR/ATRIP/CHEK1/CLSPN/HCLK2* complex: For ATR/ATRIP/CHEK1/Tim* S-phase checkpoint Formation of the complex for crosslink-activation of S phase checkpoint. FA core complex activates the reaction to stop S-phase propagaton:; PMID 15175241, 12086603, 19282663, 19622404, 18995830, 18469862, 20051983, 16805667, 19342888, 16713580, 17102137, 17116885, 17296725, 19793801, 17582221, 17384638, 15798197, 14988723, 15136767)
- CDK1 [Nucleus] + CyclinB1 [Nucleus] => CDC2*/CycB (CDK1:CyclinB1) [Nucleus] (association; requires DNA replicarion [Nucleus])
- CyclinA1 [Nucleus] + CDK1 [Nucleus] => CyclinA1 [Nucleus] (association; requires DNA replicarion [Nucleus])
- WEE1 [Nucleus] => WEE1 {phosphorylated} [Nucleus] (catalysed by CDC2*/CycB (CDK1:CyclinB1) [Nucleus], CDC2*/CycB (CDK1 {phosphorylated at T161}:CyclinB1) [Nucleus], PLK1 {phosphorylated, active} [Nucleus])
- CDK2 [Nucleus] + CyclinA1 [Nucleus] => CDK2/CycA (CDK2:CyclinA1) [Nucleus] (association)
- CyclinA1 [Nucleus] => CDC2*/CycA (CDK1 {phosphorylated at Y14/15}:CyclinA1) [Nucleus] (catalysed by WEE1 [Nucleus])
- CIP1_KIP1 [Nucleus] + CDK2/CycA (CDK2:CyclinA1) [Nucleus] => CDK2/CIP/KIP*/CycA (CDK2:CyclinA1:CIP1_KIP1) [Nucleus] (association)
- CDK2/CycA (CDK2:CyclinA1) [Nucleus] => CDK2 [Nucleus] + CyclinA1 [Nucleus] (dissociation)
- p107 [Nucleus] + CDK2/CycA (CDK2:CyclinA1) [Nucleus] => CDK2/CycA*/p107 (CDK2:CyclinA1:p107) [Nucleus] (association)
- CDK2/CycA (CDK2:CyclinA1) [Nucleus] => CDK2/CycA (CDK2 {phosphorylated at Y14/15}:CyclinA1) [Nucleus] (catalysed by WEE1 [Nucleus])
- CDK2/CIP/KIP*/CycA (CDK2:CyclinA1:CIP1_KIP1) [Nucleus] => CDK2/CycA (CDK2:CyclinA1) [Nucleus] + CIP1_KIP1 [Nucleus] (dissociation)
- CDK2/CycA (CDK2 {phosphorylated at Y14/15}:CyclinA1) [Nucleus] => CDK2/CycA (CDK2 {phosphorylated at T160, phosphorylated at Y14/15}:CyclinA1) [Nucleus] (catalysed by CDK7/CycH*/MNAT1 (CDK7:MNAT1:CyclinH) [Nucleus])
- CDK2/CycA (CDK2 {phosphorylated at T160, phosphorylated at Y14/15}:CyclinA1) [Nucleus] => CDK2/CycA (CDK2 {phosphorylated at T160}:CyclinA1) {active} [Nucleus] (catalysed by CDC25A {phosphorylated at S18, phosphorylated at S116, active} [Nucleus])
- RB1:E2F1 [Nucleus] => RB1 {phosphorylated}:E2F1 [Nucleus] (catalysed by CDK2/CycE (CDK2 {phosphorylated at T160}:CyclinE) {active} [Nucleus], CDK4,6*/CycD (CDK4_6 {phosphorylated at T172}:CyclinD) {active} [Nucleus], CDK2/CycA (CDK2 {phosphorylated at T160}:CyclinA1) {active} [Nucleus], CDC2*/CycA (CyclinA1:CDK1 {phosphorylated at Y14/15, phosphorylated at T161}) {active} [Nucleus]; inhibited by CDK4,6*/CIP/KIP*/CycD (CDK4_6:CyclinD:CIP1_KIP1) {active} [Nucleus])
- E2F4,5*/p107 (p107:E2F4_5) [Nucleus] => E2F4/p107 (p107 {phosphorylated}:E2F4_5) [Nucleus] (catalysed by CDK2/CycA (CDK2 {phosphorylated at T160}:CyclinA1) {active} [Nucleus], CDK2/CycE (CDK2 {phosphorylated at T160}:CyclinE) {active} [Nucleus], CDK4,6*/CycD (CDK4_6 {phosphorylated at T172}:CyclinD) {active} [Nucleus]; inhibited by CDK4,6*/CIP/KIP*/CycD (CDK4_6:CyclinD:CIP1_KIP1) {active} [Nucleus])
- ORC4 [Nucleus] + ORC5 [Nucleus] + ORC6 [Nucleus] + ORC3 [Nucleus] + ORC2 [Nucleus] + ORC1 [Nucleus] => ORC1*/ORC2*/ORC3*/ORC4*/ORC5*/ORC6 (ORC5:ORC4:ORC6:ORC2:ORC1:ORC3) [Nucleus] (association; requires CDK2/CycA (CDK2 {phosphorylated at T160}:CyclinA1) {active} [Nucleus], CDK2/CycE (CDK2 {phosphorylated at T160}:CyclinE) {active} [Nucleus])
- MCM5 [Nucleus] + MCM6 [Nucleus] + MCM7 [Nucleus] + MCM2 [Nucleus] + MCM3 [Nucleus] + MCM4 [Nucleus] => MCM3:MCM4:MCM7:MCM6:MCM5:MCM2 [Nucleus] (association; requires CDK2/CycA (CDK2 {phosphorylated at T160}:CyclinA1) {active} [Nucleus], CDK2/CycE (CDK2 {phosphorylated at T160}:CyclinE) {active} [Nucleus])
- ORC1*/ORC2*/ORC3*/ORC4*/ORC5*/ORC6 (ORC5:ORC4:ORC6:ORC2:ORC1:ORC3) [Nucleus] + MCM3:MCM4:MCM7:MCM6:MCM5:MCM2 [Nucleus] + CDT1 [Nucleus] + CDC6 [Nucleus] + CDC45 [Nucleus] + POLA [Nucleus] + PRIM [Nucleus] => CDT1:POLA {active}:PRIM {active}:RPA2:RPA3:RPA1:ORC4:ORC5:ORC6:MCM5:MCM3:MCM6:MCM4:MCM7:MCM2:ORC3:ORC2:ORC1:CDC6 [Nucleus] (association; catalysed by CDK2/CycA (CDK2 {phosphorylated at T160}:CyclinA1) {active} [Nucleus], DBF4:CDC7 [Nucleus], PP2A [Nucleus], RPA2:RPA1:RPA3 [Nucleus], CDC2*/CycA (CyclinA1:CDK1 {phosphorylated at Y14/15, phosphorylated at T161}) {active} [Nucleus], CDK2/CycE (CDK2 {phosphorylated at T160}:CyclinE) {active} [Nucleus]; inhibited by HUS1/RAD1/RAD9*/RAD17/RFC (RFC:RAD17:RAD1:HUS1:RAD9) [Nucleus], ATRIP:RPA3:RPA2:RPA1:CHEK1 {phosphorylated, active}:ATR {phosphorylated, active}:TIM1:TIPIN:CLSPN {phosphorylated} [Nucleus]; For role of TIM1*/TIPIN in S-phase checkpoint, replication arrest, stalled replication forks stabilisation and DNA repair during S-phase:; PMID 17102137, 17116885, 17296725, 19793801, 17582221)
- RB1 {phosphorylated}:E2F1 [Nucleus] => RB1 {phosphorylated} [Nucleus] + E2F1 [Nucleus] (dissociation)
- RB1 {phosphorylated}:E2F1 [Nucleus] => RB1:E2F1 [Nucleus] (catalysed by PP2A [Nucleus])
- E2F1 [Nucleus] + RB1 [Nucleus] => RB1:E2F1 [Nucleus] (association)
- E2F1 [Nucleus] => E2F1 {phosphorylated} [Nucleus]
- CyclinA1 gene [Nucleus] => CyclinA1 mRNA [Nucleus] (transcription; catalysed by E2F1 [Nucleus])
- RB1:E2F1 [Nucleus] => E2F1 [Nucleus] + RB1 [Nucleus] (dissociation)
- CyclinA1 mRNA [Nucleus] => CyclinA1 [Nucleus] (translation)
- E2F4/p107 (p107 {phosphorylated}:E2F4_5) [Nucleus] => p107 {phosphorylated} [Nucleus] + E2F4_5 [Nucleus] (dissociation)
- E2F4_5 [Nucleus] + p107 [Nucleus] => E2F4,5*/p107 (p107:E2F4_5) [Nucleus] (association)
- E2F4,5*/p107 (p107:E2F4_5) [Nucleus] => E2F4_5 [Nucleus] + p107 [Nucleus] (dissociation)
- CDC2*/CycA (CDK1 {phosphorylated at Y14/15}:CyclinA1) [Nucleus] => CDC2*/CycA (CyclinA1:CDK1 {phosphorylated at Y14/15, phosphorylated at T161}) {active} [Nucleus] (catalysed by CDK7/CycH*/MNAT1 (CDK7:MNAT1:CyclinH) [Nucleus])
- CDC2*/CycA (CyclinA1:CDK1 {phosphorylated at Y14/15, phosphorylated at T161}) {active} [Nucleus] => CDC2*/CycA (CyclinA1:CDK1 {phosphorylated at Y14/15, phosphorylated at T161}) {active} [Nucleus] (catalysed by CDC25A {phosphorylated at S18, phosphorylated at S116, active} [Nucleus])
- CDC2*/CycA (CyclinA1:CDK1 {phosphorylated at Y14/15, phosphorylated at T161}) {active} [Nucleus] => CDC2*/CycA (CyclinA1:CDK1 {phosphorylated at Y14/15, phosphorylated at T161}) {active} [Nucleus] (catalysed by PKMYT1 {active} [Nucleus])
- CIP/KIP gene [Nucleus] => CIP/KIP mRNA [Nucleus] (transcription; catalysed by p53 {phosphorylated, acetylated, active} [Nucleus], FOXO [Nucleus], BRCA1 {phosphorylated at S988, phosphorylated at S1387, phosphorylated at S1423, phosphorylated at S1497, phosphorylated at S1524, active} [Nucleus]; CHECKPOINT is p53_dependent_G1S_checkpoint)
- CIP/KIP mRNA [Nucleus] => CIP1_KIP1 [Nucleus] (translation; CHECKPOINT is p53_dependent_G1_S_checkpoint)
- CDK7 [Nucleus] + CyclinH [Nucleus] + MNAT1 [Nucleus] => CDK7/CycH*/MNAT1 (CDK7:MNAT1:CyclinH) [Nucleus] (association)
- CDC25A gene [Nucleus] => CDC25A mRNA [Nucleus] (transcription; catalysed by MAX:MYC [Nucleus])
- CDC25A mRNA [Nucleus] => CDC25A [Nucleus] (translation)
- CDC25A [Nucleus] => CDC25A {phosphorylated at S76, phosphorylated at S178, phosphorylated at S124, phosphorylated at S279, phosphorylated at S293} [Nucleus] (catalysed by CHEK1 {phosphorylated, active} [Nucleus], CHEK2 {phosphorylated, active} [Nucleus]; Phosphorylation of CDC25A, B or C by CHEK1 and CHEK2 inactivates CDC25, prevents activating de-phosphorylation of CDKs by CDC25 A, B, C and stops cell cycle propagation kegg cell cycle; PMID 20126263, 17568790)
- CDC25A [Nucleus] => CDC25A {phosphorylated at S18, phosphorylated at S116, active} [Nucleus] (catalysed by CDC2*/CycB (CDK1 {phosphorylated at T161}:CyclinB1) [Nucleus])
- CDC25A {phosphorylated at S76, phosphorylated at S178, phosphorylated at S124, phosphorylated at S279, phosphorylated at S293} [Nucleus] => CDC25A [Nucleus]
- GINS1 [Nucleus] + GINS3 [Nucleus] + GINS2 [Nucleus] + GINS4 [Nucleus] => GINS4:GINS2:GINS3:GINS1 [Nucleus] (association)
- CDC7 [Nucleus] + DBF4 [Nucleus] => DBF4:CDC7 [Nucleus] (association; inhibited by HUS1/RAD1/RAD9*/RAD17/RFC (RFC:RAD17:RAD1:HUS1:RAD9) [Nucleus])
- RPA1 [Nucleus] + RPA2 [Nucleus] + RPA3 [Nucleus] => RPA2:RPA1:RPA3 [Nucleus] (association)
- RPA3:ATRIP:ATR {phosphorylated, active}:RPA2:RPA1:CLSPN {phosphorylated} [Nucleus] + TIPIN [Nucleus] + TIM1 [Nucleus] + CHEK1 {phosphorylated, active} [Nucleus] => ATRIP:RPA3:RPA2:RPA1:CHEK1 {phosphorylated, active}:ATR {phosphorylated, active}:TIM1:TIPIN:CLSPN {phosphorylated} [Nucleus] (association; requires HUS1/RAD1/RAD9*/RAD17/RFC (RFC:RAD17:RAD1:HUS1:RAD9) [Nucleus])
- TIPIN [Nucleus] + TIM1 [Nucleus] => TIM1:TIPIN [Nucleus] (association)

Genes: RPA2, MRE11, RPA1, RPA3, ATR, FANCD2, TELO2, FAAP24, FANCM, DCLRE1B, PCNA, CDK4, CDK6, CCND1, CCND2, CCND3, RB1, CDK2, CCNA1, RBL1, CDK7, MNAT1, CCNH, E2F4, E2F5, CDKN1A, CDKN1B, CDKN1C, ORC5, ORC4, ORC6, ORC2, ORC1, ORC3, MCM3, MCM4, MCM7, MCM6, MCM5, MCM2, CDT1, DBF4, CDC7, CDK1, POLA1, POLA2, PRIM1, PRIM2, MAX, RBBP8, RAD50, BRCA1, RFC1, RFC2, RFC3, RFC4, RFC5, RAD17, RAD1, HUS1, ATRIP, RAD9A, RAD9B, CHEK1, GINS4, GINS2, TIMELESS, TIPIN, CLSPN, H2AX, ATM, SMC1A, SMC1B, SMC3, E2F1, CCNB1, MDC1, NBN, GINS3, CCNE1, CCNE2, CDC6, MYC, GINS1, CDC25A, HR, FOXO1, FOXO3, FOXO4, FOXO6, PPP5C, PLK1, PKMYT1, CDC45, WEE1, CHEK2, TP53, PPP2CA, PPP2CB, PTPA, PPP2R5C, PPP2R5D, PPP2R2B, PPP2R5A, PPP2R2A, PPP2R5E, PPP2R1B, PPP2R1A, PPP2R2C, PPP2R5B, PPP2R3A, PPP2R2D, PPP2R3B, PRKDC

Outcomes and processes: No DNA replicarion, DNA replicarion, G2 phase, S phase

Map: DNA repair map: S CC PHASE
Atlas of Cancer Signalling Network.
During the S phase DNA replication occurs. The replication is often associated with errors and single and double breaks of DNA, therefore DNA repair machinery is very efficient during this phase. The double strand breaks can be repeated among others also by accurate HR pathway. The stalled replication fork is resolved by HR and Fanconi pathways or by passed by TLS pathway. PMID:17303408 PMID:18590585 PMID:17660363 PMID:7575488 PMID:15279786 ======== References ========